NXPH3 (neurexophilin 3)
Signalling relations curated in SPIKE. Organism: Homo sapiens.

Interacts with: SRC [PMID 17474147]; ABL1 [PMID 17474147]; NCK1 [PMID 17474147]; CRK [PMID 17474147]; GRB2 [PMID 17474147]